Reaction: H+ + NADPH + O2 + Phenylacetone <-> H2O + NADP+ + Benzyl acetate (SABIO-RK)
KEGG Reaction: R07201
MetaNetX Reaction: MNXR110889
Rhea Reaction: 10126

Mycobacterium tuberculosis: phenylacetone monooxygenase (EC 1.14.13.92), ethA (P9WNF9). Source: The prodrug activator EtaA from Mycobacterium tuberculosis is a Baeyer-Villiger monooxygenase (PMID 14610090).
  - NADPH + Phenylacetone + H+ + O2 => NADP+ + H2O + Benzyl acetate; recombinant; pH 8.5, 25 °C; concentration(unknown compound) 1e-06 M, Km(Phenylacetone) 6.1e-05 M, concentration(NADPH) 0.0002 M, kcat 0.017 s^-1
  - H+ + NADPH + Phenylacetone + O2 => Benzyl acetate + H2O + NADP+; recombinant; pH 8.5, 25 °C; concentration(Bovine serum albumin) 6e-06 M, Km(Phenylacetone) 0.00028 M, concentration(NADPH) 0.00015 M, concentration(unknown compound) 2.2e-06 M, kcat 0.26 s^-1, concentration(Phenylacetone) 0 to 0.0005 M